ZFP90 (ZFP90 zinc finger protein)
Homo sapiens, CollecTRI

Content: signed transcription factor to target gene interactions collected from curated and text-mined resources

Targets with no sign in the literature, counted as activated by default (2):
- IFNG (interferon gamma): IntAct; PMID 23543754
- NPPB (natriuretic peptide B): ExTRI; PMID 21284946
